MNXR194624: reaction in the MetaNetX namespace

Reaction: L-glutaminyl-[protein] (MNXM1089968) + (R)-noradrenaline (MNXM31869) = 5-(R)-noradrenalinyl-L-glutamyl-[protein] (MNXM1135047) + NH4(+) (MNXM729302)
Not balanced or not checked.
Compounds:
- L-glutaminyl-[protein] (MNXM1089968; rheaG:10207)
- (R)-noradrenaline (MNXM31869; chebi:72587), C8H12NO3, charge 1, SMILES [NH3+]C[C@H](O)C1=CC=C(O)C(O)=C1
- 5-(R)-noradrenalinyl-L-glutamyl-[protein] (MNXM1135047; rheaG:17054)
- NH4(+) (MNXM729302; chebi:28938), H4N, charge 1, SMILES [H][N+]([H])([H])[H]

The same reaction in each source database:
- Rhea 66560: L-glutaminyl-[protein] + (R)-noradrenaline = 5-(R)-noradrenalinyl-L-glutamyl-[protein] + NH4(+)
